Organism: Desulfitobacterium hafniense (strain Y51)

Sub-pathway: L-isoleucine from 2-oxobutanoate
Step 2 of 4: Ketol-acid reductoisomerase (NADP(+)), gene ilvC (DSY1368), UniProt Q24XT5, EC 1.1.1.86
  (2R)-2,3-dihydroxy-3-methylbutanoate + NADP(+) = (2S)-2-acetolactate + NADPH + H(+) [RHEA:22068]
  (2R,3R)-2,3-dihydroxy-3-methylpentanoate + NADP(+) = (S)-2-ethyl-2-hydroxy-3-oxobutanoate + NADPH + H(+) [RHEA:13493]
  Cofactors: Mg(2+)
  Evidence for the pathway: by sequence model

Pathway: L-isoleucine biosynthesis (amino-acid biosynthesis) in Desulfitobacterium hafniense (strain Y51).
